Relations of Homo sapiens HOGA1 in Comparative Toxicogenomics Database, through Pathway Commons
This database curates links between chemicals and genes. Its gene-to-gene pairs are inferred by rule, often only because both genes are linked to the same chemical, so the cited papers may not show a direct effect.

HOGA1 has its expression controlled by TGFB1 [PMID 30165855].
HOGA1 is affected by 17beta-estradiol [PMID 30165855]; 2,3,7,8-tetrachlorodibenzodioxine [PMID 20106945, 21632981, 22298810]; BKM120 [PMID 36139627]; O-methyleugenol [PMID 32234424]; aflatoxin B1 [PMID 22100608, 27153756, 30157460, 32234424]; benzo[a]pyrene [PMID 19770486, 20106945, 27901495, 32234424]; bisphenol A [PMID 30816183, 31715268, 32528016, 33221593]; cisplatin [PMID 27392435]; cyclosporin A [PMID 19770486, 20106945, 25562108, 27989131]; entinostat [PMID 27188386]; fenofibrate [PMID 25572481]; leflunomide [PMID 28988120]; niclosamide [PMID 36318118]; silicon dioxide [PMID 25895662]; sodium arsenite [PMID 34032870]; sotorasib [PMID 36139627]; sulforaphane [PMID 31838189]; sunitinib [PMID 31533062]; trametinib [PMID 36139627]; troglitazone [PMID 25572481, 28973697]; urethane [PMID 28818685]; valproic acid [PMID 17292431, 25979313].